Pathway figure: Diagrammatic pathway of SARS-COV-2 in a host cell shows the normal viral replication cycle (a) and the possible blocking of the virus replication process by RPL9 binding to the virus phosphoprotein P (b)
Paper: Ribosomal proteins as a possible tool for blocking SARS-COV 2 virus replication for a potential prospective treatment. Marian Rofeal, et al. Med Hypotheses. 2020 Oct;143:109904-109904. PMC7834321, F1
Automatic matches of the figure's words to Homo sapiens gene names (unchecked): SEMA6A, ERVK-9, ERVK-11, ERVK-19, RPL9, MAP6
